PI3K Pathway in B Cell Metabolism
The PI3K Pathway in B Cell Metabolism. Julia Jellusova, et al. Crit Rev Biochem Mol Biol. ;51(5):359-378. PMC5139348, F2

Glucose is metabolized to pyruvate through glycolysis and can be further converted to lactate, which is then secreted. This process does not require oxygen and the net gain in energy is 2 ATP molecules per molecule glucose. Alternatively, pyruvate can be oxidized to Acetyl-CoA and enter the TCA cycle. The NADH and FADH2 molecules produced in the TCA cycle are then used as electron donors in the electron transport chain (oxidative phosphorylation) to generate ATP. If glucose is metabolized completely through oxidative phosphorylation, the net energy gain is approximately 36 ATP molecules per molecule glucose. Carbon atoms from molecules other than glucose can also enter the TCA cycle. Fatty acids need to be activated in the cytosol and transferred across the mitochondrial membrane before being oxidized in the mitochondria. Catabolic pathways are highlighted in green. Anabolic pathways are highlighted in red. In blue are shown some of the enzymes catalyzing important steps in cell metabolism. Abbreviations: ACC= Acetyl-CoA-carboxylase, ACLY= ATP citrate lyase, F6P= Fructose 6-phosphate, F1,6BP= Fructose 1,6-bisphosphate, FAS= fatty acid synthase, G6P= Glucose 6-phosphate, HK=hexokinase, LDHA= Lactate dehydrogenase A, PDH= Pyruvate dehydrogenase, PDHK= Pyruvate dehydrogenase kinase, PFK= Phosphofructokinase, TCA cycle = Tricarboxylic acid cycle

Automatic matches of the figure's words to Homo sapiens gene names (unchecked): LDHA, FAS, ACLY
Automatic matches of the figure's words to Mus musculus gene names (unchecked): Hk, Ldha, Fas, Acc, Acly, H20
